Signalling Pathway Underlying PAK1-Blockers and Viral Infections
Herbal immune-boosters: Substantial warriors of pandemic Covid-19 battle. Kanika Khanna, et al. Phytomedicine. 2021 May;85:153361-153361. PMC7532351, Fig. 4

Automatic matches of the figure's words to Homo sapiens gene names (unchecked): PTEN, ACE2, CCL2, PAK1
